Urea degradation in Proteus hauseri

Class: Nitrogen metabolism

Sub-pathway: CO(2) and NH(3) from urea (urease route)
Step 1 of 1: Urease subunit gamma, gene ureA, UniProt P16124, EC 3.5.1.5
  urea + 2 H2O + H(+) = hydrogencarbonate + 2 NH4(+) [RHEA:20557]
  Location: Cytoplasm
  Evidence for the pathway: by sequence model
Step 1 of 1: Urease subunit beta, gene ureB, UniProt P16123, EC 3.5.1.5
  urea + 2 H2O + H(+) = hydrogencarbonate + 2 NH4(+) [RHEA:20557]
  Location: Cytoplasm
  Evidence for the pathway: by sequence model
Step 1 of 1: Urease subunit alpha, gene ureC, UniProt P16122, EC 3.5.1.5
  urea + 2 H2O + H(+) = hydrogencarbonate + 2 NH4(+) [RHEA:20557]
  Cofactors: Ni cation
  Location: Cytoplasm
  Evidence for the pathway: by sequence model
